POLR3H: innate immunity interactions
Curated in InnateDB. Organism: Homo sapiens.

- Complex of 13 interactors (physical association). tandem affinity purification, kidney cell line, PMID 19631370